Organism: Sinorhizobium medicae (strain WSM419) (Ensifer medicae)

Member: Ubiquinone/menaquinone biosynthesis C-methyltransferase UbiE, gene ubiE (Smed_3572), UniProt A6UFF7, EC 2.1.1.163, 2.1.1.201
  a 2-demethylmenaquinol + S-adenosyl-L-methionine = a menaquinol + S-adenosyl-L-homocysteine + H(+) [RHEA:42640]
  a 2-methoxy-6-(all-trans-polyprenyl)benzene-1,4-diol + S-adenosyl-L-methionine = a 5-methoxy-2-methyl-3-(all-trans-polyprenyl)benzene-1,4-diol + S-adenosyl-L-homocysteine + H(+) [RHEA:28286]
  Function: Methyltransferase required for the conversion of demethylmenaquinol (DMKH2) to menaquinol (MKH2) and the conversion of 2-polyprenyl-6-methoxy-1,4-benzoquinol (DDMQH2) to 2-polyprenyl-3-methyl-6-methoxy-1,4-benzoquinol (DMQH2).
  Evidence for the pathway: by sequence model
Member: Ubiquinone biosynthesis O-methyltransferase, gene ubiG (Smed_2506), UniProt A6UCF6, EC 2.1.1.222, 2.1.1.64
  a 3-demethylubiquinol + S-adenosyl-L-methionine = a ubiquinol + S-adenosyl-L-homocysteine + H(+) [RHEA:44380]
  a 3-(all-trans-polyprenyl)benzene-1,2-diol + S-adenosyl-L-methionine = a 2-methoxy-6-(all-trans-polyprenyl)phenol + S-adenosyl-L-homocysteine + H(+) [RHEA:31411]
  Evidence for the pathway: by sequence model

Pathway: ubiquinone biosynthesis (cofactor biosynthesis) in Sinorhizobium medicae (strain WSM419) (Ensifer medicae).
